Type: phenotype
Organism: Homo sapiens

Curated causal relations that act on it:
1. TG (Thyroglobulin) up-regulates [this phenotype] (indirect).
  Evidence (PMID 30886364; Homo sapiens, tunica interna bulbi): In humans, the thyroid hormones T3 and T4 are synthesized in the thyroid gland in a process that crucially involves the iodoglycoprotein thyroglobulin. The overall structure of thyroglobulin is conserved in all vertebrates. Upon thyroglobulin delivery from thyrocytes to the follicular lumen of the thyroid gland via the secretory pathway, multiple tyrosine residues can become iodinated to form mono-iodotyrosine (MIT) and/or di-iodotyrosine (DIT); however, selective tyrosine residues lead to preferential formation of T4 and T3 at distinct sites.

Regulated entity: Thyroid_hormonogenesis
Identifier: SIGNOR-PH110